Pathway figure: The proposed cellular functions of cellular NLRC5
Paper: NLRC5 Functions beyond MHC I Regulation—What Do We Know So Far?. Szilvia Benkő, et al. Front Immunol. 2017;8:150. PMC5313500, F2
Text mining of the figure suggests these Homo sapiens genes: TRAF2, TRAF6, IK, NLRP3, NLRC5, USP14, IL1B, CTNNB1, SMAD3, SMAD2, MAVS, SMAD4, MMP7
Text mining of the figure suggests these Mus musculus genes: Traf2, Traf6, Ik, Nlrp3, Nlrc5, Usp14, Ctnnb1, Smad3, Smad2, Mavs, Smad4, Mmp7

Caption: Schematic representation of the proposed cellular functions of cellular NLRC5. (A) Several studies suggest a contribution of NLRC5 to the nuclear factor kappa B (NF-κB) pathway. This might involve specific ubiquitination of NLRC5. A direct interaction between the IKKα/β and NLRC5 resulting in IKKα/β, which is unable to bind to NEMO (IKKγ) as well as reduced autophosphorylation and kinase activity was reported. Following lipopolysaccharide treatment, the TNF receptor-associated factors 2/6 (TRAF2/6) mediate NLRC5 ubiquitination. This leads to the degradation of NLRC5 that consequently frees IKKα/β complex and activates NF-κB pathway. (B) Possible role of NLRC5 in controlling inflammasome activation. The molecular mechanisms how this is achieved remains elusive. NLRC5 might affect priming by the regulation of NF-κB responses or might directly interfere with inflammasome activation. However, available data suggest that NLRC5 is more likely involved in the complex forming step of the inflammasome activation. (C) In antiviral responses, some studies suggest that NLRC5 interacts with retinoic acid-inducible gene I (RIG-I) and MAVS and might be able to enhance type I interferon responses. However, also contradicting data, suggesting a role of NLRC5 I inhibiting type I interferon responses has been presented. Several studies showed that in the absence of NLRC5, the IFNβ response is significantly weaker compared to the level observed when NLRC5 interacts with RIG-I and MAVS. (D) Finally, recent works suggest that NLRC5 can be linked to tumorigeneses via multiple pathways, such as β-catenin, TGF-β, and Akt, thereby resulting in changed cell proliferation and extracellular matrix deposition. However, these functions await validation at present. It should be mentioned that most of the depicted functions await further clarification (see main text for discussion).
